Compound: Deoxymannojirimycin
KEGG compound C10141
Also called: DMJ

Properties:
  Formula: C6H13NO4
  Exact mass: 163.0845
  Mol weight: 163.17

Classification:
  Phytochemical compounds > Alkaloids > Alkaloids derived from lysine > Piperidine alkaloids

Cross-references:
  CAS: 84444-90-6
  PubChem: 12327
  KNApSAcK: C00002035
  PDB-CCD: DMJ[PDBj]
  NIKKAJI: J227.975D
